A biosynthetic gene cluster
Organism: Sarocladium sp. 'schorii' (NCBI taxon 2203296)
Biosynthetic class: PKS
Locus: MG736817.1
Annotation: completeness unknown, quality questionable.

Genes, in cluster order
- asl7 (AWM95783.1): ABC transporter. predicted role: transport
- asl6 (AWM95784.1): FAD-dependent monooxygenase. predicted role: other
- asl5 (AWM95785.1): short chain dehydrogenase. predicted role: biosynthetic, additional; domain order PKS_KR
- asl4 (AWM95786.1): FAD-dependent monooxygenase. predicted role: other
- asl3 (AWM95787.1): non-heme iron dependent oxygenase. predicted role: biosynthetic, additional; domains 2OG-FeII_Oxy
- asl2 (AWM95788.1): L2 protein
- asl1 (AWM95796.1): salicylate hydroxylase. predicted role: other
- aspks1 (AWM95789.1): non-reduciing polyketide synthase methylorcinaldehyde synthase. predicted role: biosynthetic; domain order SAT - PKS_KS(Iterative-KS) - PKS_AT - PP-binding - cMT - NAD_binding_4
- asr1 (AWM95790.1): transporter. predicted role: transport
- asr2 (AWM95791.1): cytochrome P450 oxygenase. predicted role: biosynthetic, additional; domains p450
- asr3 (AWM95792.1): transcription factor
- asr4 (AWM95793.1): R4 protein
- asr5 (AWM95794.1): putative hetero-diels alderase
- asr6 (AWM95795.1): humulene synthase

References: PMID 29773797, doi:10.1038/s41467-018-04364-9

This cluster makes xenovulene A (MIBiG BGC0001827).

Compounds
- xenovulene A: C22H30O4, 358.2144 Da; SMILES [H][C@]12CO[C@]3([H])[C@@]1([H])C(O[C@]1(C)C\C=C\C(C)(C)C\C=C(C)\CC[C@@]31[H])=C(O)C2=O; bioactivity: inhibitor at 40.0 nanomolar; database ids npatlas:NPA07151